BioModels BIOMD0000000788: Schropp2019 - Target-Mediated Drug Disposition Model for Bispecific Antibodies

Organism: Homo sapiens
Publication: PMID 30480383
Annotated as: NCIT:C1454

This model presents a general target-mediated drug disposition (TMDD) model for bispecific antibodies (BsAbs), which bind to two different targets on different cell membranes. The model includes four different binding events for BsAbs, turnover of the targets, and internalization of the complexes. In addition, a quasi-equilibrium (QE) approximation with decreased number of binding parameters is also present.

Compartments: Central (size 1) BTO:0000131; Peripheral (size 1) 

Species
- C_free: in Central; initial 50; NCIT:C28227
- R_A: in Central; initial 10; NCIT:C18106
- R_B: in Central; initial 100; NCIT:C18106
- RC_A: in Central; initial 0; NCIT:C18106; NCIT:C28227
- RC_B: in Central; initial 0; NCIT:C18106; NCIT:C28227
- RC_AB: in Central; initial 0; NCIT:C18106; NCIT:C28227
- AP: in Peripheral; initial 0; NCIT:C1454; NCIT:C28227; BTO:0000553
- AD: in Peripheral; initial 0; NCIT:C1454; NCIT:C28227; NCIT:C38299

Reactions
1. Binding_C_R_A: C_free + R_A => RC_A
   rate = Central * k_on_1 * C_free * R_A
   NCIT:C40536
2. Binding_C_R_B: C_free + R_B => RC_B
   rate = Central * k_on_2 * C_free * R_B
   NCIT:C40536
3. Binding_RC_A_R_B: RC_A + R_B => RC_AB
   rate = Central * k_on_3 * RC_A * R_B
   NCIT:C40536
4. Binding_RC_B_R_A: RC_B + R_A => RC_AB
   rate = Central * k_on_4 * RC_B * R_A
   NCIT:C40536
5. Disassociation_RC_A: (nothing) => C_free + R_A
   modifier: RC_A (raises the rate)
   rate = Central * Function_for_Disassociation_RC_A_1(RC_A, k_off_1)
6. Disassociation_RC_B: (nothing) => C_free + R_B
   modifier: RC_B (raises the rate)
   rate = Central * Function_for_Disassociation_RC_A_1_1(RC_B, k_off_2)
7. Disassociation_RC_AB_3: (nothing) => RC_B + R_B
   modifier: RC_AB (raises the rate)
   rate = Central * Function_for_Disassociation_RC_AB_3_1(RC_AB, k_off_3)
8. Disassociation_RC_AB_4: (nothing) => RC_A + R_A
   modifier: RC_AB (raises the rate)
   rate = Central * Function_for_Disassociation_RC_AB_4_1(RC_AB, k_off_4)
9. Elimination_C: C_free => (nothing)
   rate = Central * k_el * C_free
   GO:0007588
10. Distribution_C_Central: C_free => (nothing)
   rate = Central * k_12 * C_free
   GO:0008015
11. Distribution_C_Peripheral: (nothing) => C_free
   modifier: AP (raises the rate)
   rate = Function_for_C_Peripheral_Distribution_1(AP, V, k_21)
   GO:0008015
12. Distribution_AP_Central: (nothing) => AP
   modifier: C_free (raises the rate)
   rate = Function_for_Distribution_AP_Central_1(C_free, V, k_12)
   GO:0008015
13. Distribution_AP_Peripheral: AP => (nothing)
   rate = Peripheral * k_21 * AP
   GO:0008015
14. Association_AD: AD => (nothing)
   rate = Peripheral * k_a * AD
15. Association_AD_C: (nothing) => C_free
   modifier: AD (raises the rate)
   rate = Function_for_Distribution_AP_Central_2(AD, V, k_a)
16. Synthesis_R_A: (nothing) => R_A
   rate = Central * Constant_flux__irreversible(k_syn_A)
   GO:0006412
17. Synthesis_R_B: (nothing) => R_B
   rate = Central * Constant_flux__irreversible(k_syn_B)
   GO:0006412
18. Degradation_R_A: R_A => (nothing)
   rate = Central * k_deg_A * R_A
   NCIT:C61559
19. Degradation_R_B: R_B => (nothing)
   rate = Central * k_deg_B * R_B
   NCIT:C61559
20. Internalisation_RC_A: RC_A => (nothing)
   rate = Central * Function_for_Internalisation_RC_A_1(RC_A, k_int_A, k_off_1)
   GO:0031623
21. Internalisation_RC_B: RC_B => (nothing)
   rate = Central * Function_for_Internalisation_RC_B_1(RC_B, k_int_B, k_off_2)
   GO:0031623
22. Internalisation_RC_AB: RC_AB => (nothing)
   rate = Central * Function_for_Internalisation_RC_AB_1(RC_AB, k_int_AB, k_off_3, k_off_4)
   GO:0031623

Functions
- Constant_flux__irreversible(v) = v
- Function_for_Disassociation_RC_AB_3_1(RC_AB, k_off_3) = k_off_3 * RC_AB
- Function_for_C_Peripheral_Distribution_1(AP, V, k_21) = k_21 * AP / V
- Function_for_Distribution_AP_Central_1(C_free, V, k_12) = k_12 * C_free * V
- Function_for_Internalisation_RC_A_1(RC_A, k_int_A, k_off_1) = (k_off_1 + k_int_A) * RC_A
- Function_for_Disassociation_RC_AB_4_1(RC_AB, k_off_4) = k_off_4 * RC_AB
- Function_for_Disassociation_RC_A_1_1(RC_B, k_off_2) = k_off_2 * RC_B
- Function_for_Internalisation_RC_B_1(RC_B, k_int_B, k_off_2) = (k_off_2 + k_int_B) * RC_B
- Function_for_Internalisation_RC_AB_1(RC_AB, k_int_AB, k_off_3, k_off_4) = (k_off_3 + k_off_4 + k_int_AB) * RC_AB
- Function_for_Distribution_AP_Central_2(AD, V, k_a) = k_a * AD * V
- Function_for_Disassociation_RC_A_1(RC_A, k_off_1) = k_off_1 * RC_A

Parameters
V = 3 l; k_a = 0.2 1/ms; F = 0.75; k_el = 0.1 1/ms; k_12 = 0.1 1/ms; k_21 = 0.03 1/ms; k_on_1 = 10 ml/(mol*s); k_off_1 = 0.01 1/ms; k_on_2 = 1 ml/(mol*s); k_off_2 = 0.01 1/ms; k_syn_A = 1 ml/(mol*s); k_deg_A = 0.1 1/ms
k_syn_B = 10 ml/(mol*s); k_deg_B = 0.1 1/ms; k_int_A = 0.05 1/ms; k_int_B = 0.05 1/ms; k_int_AB = 0.1 1/ms; k_off_3 = 0.01 1/ms; k_off_4 = 0.01 1/ms; k_on_3 = 1 ml/(mol*s); k_on_4 = 10 ml/(mol*s)